Organism: Photorhabdus laumondii subsp. laumondii (strain DSM 15139 / CIP 105565 / TT01) (Photorhabdus luminescens subsp. laumondii)

Sub-pathway: D-ribose 5-phosphate from beta-D-ribopyranose
Step 1 of 2: D-ribose pyranase, gene rbsD (plu0055), UniProt Q7NA80, EC 5.4.99.62
  beta-D-ribopyranose = beta-D-ribofuranose [RHEA:25432]
  Location: Cytoplasm
  Evidence for the pathway: by sequence model

Pathway: D-ribose degradation (carbohydrate metabolism) in Photorhabdus laumondii subsp. laumondii (strain DSM 15139 / CIP 105565 / TT01) (Photorhabdus luminescens subsp. laumondii).
